Autophagy regulates the expression of HDAC proteins which in turn leads to altered transcription and enhanced tumor cell immunogenicity
Metabolism of Histone Deacetylase Proteins Opsonizes Tumor Cells to Checkpoint Inhibitory Immunotherapies. Paul Dent, et al. Immunometabolism. ;2(1):e200002. PMC6934083, F1

HDAC inhibitors increase the acetylation of multiple protein chaperones, thereby reducing chaperone function. Reduced chaperone function increases the levels of denatured proteins, including growth factor receptors and signaling intermediates, leading to inactivation of the autophagy master regulator mTOR. In parallel, because of the abundance of denatured proteins and the reduced functionality of GRP78, an endoplasmic reticulum stress response from PERK to eIF2α to reduced protein translation occurs. Reduced GRP78 function also results in activation of the IRE1 ER stress pathway which via activation of the c-Jun NH2 terminal kinase pathway can also facilitate tumor cell death. Although translation from the majority of genes is reduced, some, such as the autophagy regulatory proteins Beclin1 and ATG5 is enhanced. With the inactivation of mTOR and increased levels of Beclin1 and ATG5, autophagosome formation is enhanced. Encapsulated HDAC proteins in the autophagosome, following fusion with acidic endosomes to become autolysosomes, are degraded. Reduced expression of HDACs alters the transcription of many genes, notably that the protein levels of PD-L1, ODC and IDO-1 decline and that of Class I MHCA is enhanced. In vivo, these changes result in enhanced efficacy of checkpoint inhibitory immunotherapeutic antibodies. Adapted with permission from [], copyright © 2019 Elsevier B.V.

Possible Homo sapiens genes, matched automatically to the figure's text: MTOR, ATG5, EIF2A, IDO1
